Pathway figure: Proposed inputs from three distinct photoreceptor classes to DACs under different lighting conditions
Paper: Mapping physiological inputs from multiple photoreceptor systems to dopaminergic amacrine cells in the mouse retina. Xiwu Zhao, et al. Sci Rep. 2017;7:7920. PMC5554153, Figure 8

Caption: Proposed inputs from three distinct photoreceptor classes to DACs under different lighting conditions. The dorsal retinal network is illustrated on the left side; the ventral retinal network is depicted on the right side. R: rod; M: M-cone; BC: bipolar cell; AII: AII amacrine cell; DAC: dopaminergic amacrine cell; ipRGC: intrinsically photosensitive retinal ganglion cell. Under dim lighting conditions, DACs in the ventral and dorsal retina receive equal input from rods through the primary (rod ─ > rod BC ─ > AII amacrine ─ > cone BC) and secondary (rod ─ > cone) rod pathways (blue arrows) and possibly from the tertiary rod pathway (rod ─ > cone BC) (dashed blue line/arrow). Under intermediate lighting conditions, DACs in both the ventral and dorsal retina receive input from rods (green arrows). DACs in the dorsal retina also receive input from cones and melanopsin (green arrows). Under bright lighting conditions, DACs in the dorsal and ventral retina receive cone input (orange arrows). Additionally, DACs in the dorsal retina receive melanopsin input (orange arrow); melanopsin may contribute to DAC signalling in the ventral retina as well (dashed orange line/arrow). Under bright lighting conditions, rods may also excite DACs through the secondary and tertiary rod pathways (dashed orange line/arrow).
